Ortholog: sigma-O factor regulatory protein RsoA
KEGG ortholog K26990
Symbol: rsoA

[Functional classification]
- KEGG Orthology (KO) > Brite Hierarchies > Protein families: genetic information processing > Transcription factors
- Transcription factors > Prokaryotic type > Helix-turn-helix > Other families

[Genes in model organisms]
- Bacillus subtilis subsp. subtilis 168: rsoA

[References]
- Xue X et al. Characterization of a protein-protein interaction within the SigO-RsoA two-subunit sigma factor: the sigma70 region 2.3-like segment of RsoA mediates  interaction with SigO. Microbiology (Reading) 162:1857-1869 (2016) doi:10.1099/mic.0.000358
- MacLellan SR et al. The YvrI alternative sigma factor is essential for acid stress induction of oxalate decarboxylase in Bacillus subtilis. J Bacteriol 191:931-9 (2009) doi:10.1128/JB.01435-08
